# Peplomycin (INN)
KEGG drug D08336
Also called: PEP

## Properties
- Formula: C61H88N18O21S2
- Exact mass: 1472.5813
- Mol weight: 1473.59
- Source: Streptomyces verticillus

## Efficacy
- Antibiotic, Antineoplastic

## Targets
- DNA

## Comment
- Natural product
- DNA synthesis inhibitor
- Chemical structure group: DG01422

## Cross-references
- CAS: 68247-85-8
- PubChem: 96025023
- LigandBox: D08336
- J-GLOBAL: J37.195E
